RRP36 (SGD:S000005813)
Organism: Saccharomyces cerevisiae S288C
Type: Gene Ontology causal activity model

Annotated activities:
- RRP36 acts in rRNA processing [mutant phenotype: PMID 20038530]
- RRP36 acts in ribosomal small subunit biogenesis [mutant phenotype: PMID 20038530]
- RRP36 acts in maturation of SSU-rRNA from tricistronic rRNA transcript (SSU-rRNA, 5.8S rRNA, LSU-rRNA) [mutant phenotype: PMID 12837249]
- RRP36 has no recorded molecular function [no data found: GO_REF:0000015]
Other statements:
- RRP36 (located in nucleolus) [direct assay: PMID 20038530]
- RRP36 (part of 90S preribosome) [direct assay: PMID 20038530]